# Rpn1, ribophorin I (Rattus norvegicus)

Lipid-related gene in the LIPID MAPS Proteome Database (LMP012532). UniProt P07153.

Synonyms: RIBI;
Map Location: chromosome:4
EC Number: 2.4.99.18
Summary: may play a role in translocation of nascent polypeptides synthesized on membrane bound polysomes [RGD, Feb 2006]
KEGG pathways: Metabolic pathways; N-Glycan biosynthesis; N-glycosylation by oligosaccharyltransferase; Protein processing in endoplasmic reticulum
GO function: dolichyl-diphosphooligosaccharide-protein glycotransferase activity (IEA)
GO process: peptide transport (NAS); protein glycosylation (IEA)
GO component: integral component of membrane (IEA); rough endoplasmic reticulum (IDA)
Domains: Ribophorin_I